Pathway figure: Energy status of cells modulating cell signaling and mitochondrial function
Paper: Did We Get Pasteur, Warburg, and Crabtree on a Right Note?. Lakshmipathi Vadlakonda, et al. Front Oncol. 2013;3:186. PMC3710993, F1
Text mining of the figure suggests these Homo sapiens genes: PTEN, RHEB, TSC1, GSK3B
Text mining of the figure suggests these Mus musculus genes: Pten, Rheb, Tsc1, Gsk3b, Rictor

Caption: Schematic representation of energy status of cells modulating cell signaling and mitochondrial function. Under high energy (ATP/AMP ratio)/nutrient levels the insulin/insulin growth factor signaling (IIS) activates PI3K-Akt pathway. Initiation of PI3K-Akt signaling takes place when mTORC2 is active and phosphorylates Akt on Serine473. FoxO is the transcription factor of rictor, a critical component of mTORC2. Akt is further phosphorylated at Threonine 308 by IIS mediated PIPDK (originally PDK1). High ATP/AMP ratio stabilizes the phosphorylations and activated Akt phosphorylates FoxO, which leads to its exclusion from the nucleus. Akt inactivates tuberous sclerosis complex (TSC) 1/2 resulting in activation of mTORC1. mTORC1 promotes biosynthetic activity, inhibits autophagy. When ATP/AMP ratio is high, mitochondria stop synthesizing ATP and generate reactive oxygen species (ROS) and activate metabolite shuttles to replenish the amino acids and citrate, the precursors of protein and membrane lipids. Reduction in the ATP/ADP ratio, on the other hand, results in activation of AMPK, which activates autophagy. FoxO translocates into nucleus transcribes sestrins which inhibit mTORC1 and activates mTORC2 by transcribing rictor. The activation of glycolysis and glucose transport by Akt S473 and AMPK increases the ATP/ADP ratio there by reactivating the cycle. Under normal and healthy dietary conditions a perfect balance between ATP production, ROS generation, and biosynthetic processes is cyclically maintained by activation–inactivation cycles of autophagy modulated by alternate activation and inactivation cycle of AMPK and mTORC1. Under surplus nutrients/inflammatory conditions, a deregulated hyper activated mTORC1 leads to either carcinogenesis or insulin resistance. A growing tumor, with increased population of cells is heterogeneous with mixed population of cells, either deprived of oxygen or having access to it. It maintains a metabolic symbiosis with hypoxic cells surviving on glucose uptake and anaerobic glycolysis, while those having access to oxygen thrive on lactate accumulating in the neighborhood (microenvironment). Akt, protein kinase B (T308, S473 – Phosphorylated sites Threonine 308 and Serine 473); AMPK, AMP activated protein kinase; FoxO, fork head transcription factors of O group; GSK3β, glycogen synthase kinase3β; GLUT, glucose transporter; IGF, insulin growth factor; IRS, insulin receptor substrate; mTORC1, 2, mechanistic target of rapamycin Complex 1 and 2 (mTOR: formerly known as mammalian target of rapamycin); PIP2, phosphatidylinositol 4,5 bisphosphate; PIP3, phosphatidylinositol 3,4,5 trisphosphate; PIPDK, phosphoinositide dependent kinase 1 (the abbreviation PIPDK is preferred over the original PDK1 in the article to avoid confusion with the pyruvate dehydrogenase kinase, which is also abbreviated as PDK1 in the literature); PI3K, Phosphatidylinositol 3-kinases; Rictor, a Component of mTORC2; p70S6K, The p70 Ribosomal S6K; ROS, reaction oxygen species; Sestrins, stress response proteins.
